RHEA:38207: 19-oxo-androst-4-ene-3,17-dione + reduced [NADPH--hemoprotein reductase] + O2 = estrone + formate + oxidized [NADPH--hemoprotein reductase] + H2O + 2 H(+)

Left side:
- 19-oxo-androst-4-ene-3,17-dione [3,17-dioxoandrost-4-en-19-al]: CHEBI:799; formula C19H24O3, charge 0; SMILES C[C@]12CC[C@H]3[C@@H](CCC4=CC(=O)CC[C@@]43C=O)[C@@H]1CCC2=O
- reduced [NADPH--hemoprotein reductase]: GENERIC:11964; reactive part FMNH2 (CHEBI:57618)
- O2 [dioxygen]: CHEBI:15379; formula O2, charge 0; SMILES O=O
Right side:
- estrone: CHEBI:17263; formula C18H22O2, charge 0; SMILES C[C@]12CC[C@@H]3c4ccc(O)cc4CC[C@H]3[C@@H]1CCC2=O
- formate: CHEBI:15740; formula CHO2, charge -1; SMILES O=C[O-]
- oxidized [NADPH--hemoprotein reductase]: GENERIC:11965; reactive part FMN (CHEBI:58210)
- H2O [water]: CHEBI:15377; formula H2O, charge 0; SMILES O
- 2 x H(+) [hydron]: CHEBI:15378; formula H, charge 1; SMILES [H+]
Reaction SMILES (left to right): [H][C@@]12CCC3=CC(=O)CC[C@]3(C=O)[C@@]1([H])CC[C@]1(C)C(=O)CC[C@@]21[H].CC1=C(C)C=C2C(=C1)NC1=C(NC(=O)NC1=O)N2C[C@H](O)[C@H](O)[C@H](O)COP(=O)([O-])[O-].O=O>>[H][C@@]12CCC3=C(C=CC(O)=C3)[C@@]1([H])CC[C@]1(C)C(=O)CC[C@@]21[H].[H]C(=O)[O-].CC1=C(C)C=C2C(=C1)/N=C1/C(=O)[N-]C(=O)N=C1N2C[C@H](O)[C@H](O)[C@H](O)COP(=O)([O-])[O-].[H]O[H].[H+].[H+]
Status: approved, chemically balanced.
Cross-references: MetaCyc RXN66-346; KEGG R02351
Comment: RHEA:38207 part of RHEA:38195

Enzymes curated in Swiss-Prot (7 proteins, 7 organisms):
- Homo sapiens (Human): CYP19A1, Aromatase (P11511; physiological direction left-to-right; experimental; PMID:20385561)
- Bos taurus (Bovine): CYP19A1, Aromatase (P46194; physiological direction left-to-right; by similarity)
- Canis lupus familiaris (Dog) (Canis familiaris): CYP19A1, Aromatase (Q5QQX7; physiological direction left-to-right; by similarity)
- Capra hircus (Goat): CYP19A1, Aromatase (Q6YI21; physiological direction left-to-right; by similarity)
- Equus caballus (Horse): CYP19A1, Aromatase (O46512; physiological direction left-to-right; by similarity)
- Leucopleurus acutus (Atlantic white-sided dolphin) (Lagenorhynchus acutus): CYP19A1, Aromatase (Q69FB6; physiological direction left-to-right; by similarity)
- Mus musculus (Mouse): Cyp19a1, Aromatase (P28649; physiological direction left-to-right; by similarity)

Literature: PMID:7217091, PMID:20385561, PMID:19129847
